monodansylcadaverine
organism not stated, Comparative Toxicogenomics Database, MeSH C008542

Monodansylcadaverine results in decreased activity of protein:
- TGM2 (PMID 16170020)

Effects on cell and tissue processes:
- monodansylcadaverine inhibits the reaction [Serotonin results in increased artery smooth muscle contraction] (PMID 22307675)
